Alpha-ketoglutarate-dependent dioxygenase AlkB (gene ALKB, UniProt P05050, HMDBP12305); also called Alkylated DNA repair protein AlkB, DNA oxidative demethylase AlkB

Organism: Escherichia coli K-12
EC: 1.14.11.33
Specific function: Dioxygenase that repairs alkylated DNA and RNA containing 3-methylcytosine or 1-methyladenine by oxidative demethylation. Has highest activity towards 3-methylcytosine. Has lower activity towards alkylated DNA containing ethenoadenine, and no detectable activity towards 1-methylguanine or 3-methylthymine. Accepts double-stranded and single-stranded substrates. Requires molecular oxygen, alpha-ketoglutarate and iron. Provides extensive resistance to alkylating agents such as MMS and DMS (SN2 agents), but not to MMNG and MNU (SN1 agents).
Domains: 2OG-FeII_Oxy_2 (PF13532)

Associated metabolites:
3-Methylthymine

Gene Ontology:
Biological process: oxidative RNA demethylation; RNA repair; oxidative demethylation; DNA dealkylation involved in DNA repair; oxidative single-stranded DNA demethylation; DNA demethylation; DNA repair; oxidative single-stranded RNA demethylation
Cellular component: cytoplasm
Molecular function: ferrous iron binding; 1-ethyladenine demethylase activity; oxidative RNA demethylase activity; oxidative DNA demethylase activity; dioxygenase activity; DNA-N1-methyladenine dioxygenase activity

References:
PMID 12594517, PMID 18432238, PMID 9278503, PMID 16738553, PMID 9097040, PMID 3536913, PMID 3887409, PMID 7928996, PMID 12226668, PMID 16482161, PMID 19706517, PMID 21068844, PMID 20084272